KBP-7018
Type: synthetic organic

Targets:
- KIT proto-oncogene, receptor tyrosine kinase [KIT] (inhibitor, inhibition; pIC50 8.0; human; PMID 29152045)
- platelet derived growth factor receptor beta [PDGFRB] (inhibitor, inhibition; pIC50 7.6; human; PMID 29152045)
- ret proto-oncogene [RET] (inhibitor, inhibition; pIC50 8.1; human; PMID 29152045)